# S-adenosyl-L-methionine:tRNA uracil 5-methyltransferase
KEGG reaction R00594
Also called: S-adenosyl-L-methionine:tRNA (uracil-5-)-methyltransferase

## Equation
S-Adenosyl-L-methionine + tRNA containing uridine at position 54 <=> S-Adenosyl-L-homocysteine + tRNA containing ribothymidine at position 54

## Compounds
* S-Adenosyl-L-methionine (C00019, C15H22N6O5S)
* S-Adenosyl-L-homocysteine (C00021, C14H20N6O5S)
* tRNA containing uridine at position 54 (C01764, C9H13N2O9P(C5H8O6PR)n(C5H8O6PR)n)
* tRNA containing ribothymidine at position 54 (C03446, C10H15N2O9P(C5H8O6PR)n(C5H8O6PR)n)

## Substrate-product pairs
* S-Adenosyl-L-methionine / S-Adenosyl-L-homocysteine (RC00003)
* tRNA containing uridine at position 54 / tRNA containing ribothymidine at position 54 (RC00332)

## Enzymes
* tRNA (uracil54-C5)-methyltransferase (EC 2.1.1.35)

## Cross-references
* RHEA: 42715
